Pathway figure: A model of flowering time regulation in response to different ambient temperatures
Paper: The microRNA156-SQUAMOSA PROMOTER BINDING PROTEIN-LIKE3 Module Regulates Ambient Temperature-Responsive Flowering via FLOWERING LOCUS T in Arabidopsis. Jae Joon Kim, et al. Plant Physiol. 2012 May;159(1):461-478. PMC3375978, F10

Caption: A model of flowering time regulation in response to different ambient temperatures. Changes in ambient temperature cause alterations in the expression of miR156, which negatively regulates SPL3. The SPL3 protein directly binds to FT to regulate ambient temperature-responsive flowering. Although FUL is another direct target of SPL3 (; ), it is unlikely to play an important role in ambient temperature-responsive flowering but is possibly important in age-dependent flowering. SPL9 may act redundantly with SPL3 in the regulation of ambient temperature-responsive flowering (see “Discussion”). The miR156-SPL3 module and the miR172 pathway may act in parallel, although the genetic relationship between the miR156-SPL3 module and the target genes of miR172 is not clear. Arrows represent promotion effects, whereas T-bars indicate repression effects. Dotted lines indicate unclear interactions.
